Text mining of the figure suggests these Homo sapiens genes: APC, 100187907, RHOA, RAC1

Caption: Schematic representation of the fundamental and functional differences between APC and thrombin-mediated PAR1 activation. APC cleavage of PAR1 at Arg46 and the tethered-ligand sequence generated by this cleavage starting at Asn47 (TR47) induces a subset of PAR1 conformations that prefer signaling mediated by β-arrestin-2 involving activation of the PI3K-Akt pathway and that result in activation of barrier protective Rac1. In contrast, thrombin cleavage of PAR1 at Arg46 and the tethered-ligand sequence generated by this cleavage starting at Ser42 (TRAP) induces a subset of PAR1 conformations that prefer G protein-mediated signaling involving activation of the ERK1/2 and that result in activation of barrier disruptive RhoA. Thus, depending on the activating ligand, PAR1 can recruit different signaling pathways that result in different functional outcomes, which has been labeled “biased agonism.” The agonist bias is thus directly related to the cleavage sites of the tethered-ligand and the new N-terminal sequence as represented by the TRAP peptide that exists after cleavage at Arg41 or the TR47 peptide that exists after cleavage at Arg46. This figure was originally published in Blood. L.O. Mosnier, R.K. Sinha, L. Burnier, E.A. Bouwens, J.H. Griffin. Biased agonism of protease-activated receptor 1 by activated protein C caused by noncanonical cleavage at Arg46. Blood 2012;120:5237-46. © the American Society of Hematology.
Paper: Down-regulation of the clotting cascade by the protein C pathway. Fabian Stavenuiter, et al. Hematol Educ. 2013;7(1):365-374. PMC3985519, F3
Pathway figure: Down-regulation of the clotting cascade by the protein C pathway
